Reaction: L-threonine (MNXM142) [side 1] + L-tyrosine (MNXM76) [side 2] = L-threonine (MNXM142) [side 2] + L-tyrosine (MNXM76) [side 1]
Mass and charge balanced. Transport between compartments.
Compounds:
- L-threonine (MNXM142; chebi:57926), C4H9NO3, charge 0, SMILES C[C@@H](O)[C@H]([NH3+])C(=O)[O-]
- L-tyrosine (MNXM76; chebi:58315), C9H11NO3, charge 0, SMILES [NH3+][C@@H](CC1=CC=C(O)C=C1)C(=O)[O-]

The same reaction in each source database:
- BiGG: L-Tyrosine [cytosol] + L-Threonine [extracellular] = L-Threonine [cytosol] + L-Tyrosine [extracellular]
- VMH: L-threonine [cytosol] + L-tyrosine [extracellular] => L-threonine [extracellular] + L-tyrosine [cytosol]

Names: Amino Acid-Polyamine-Organocation (APC)
EC numbers: 2.A.3.8.1
Source identifiers: BiGG r1632, VMH r1632
MetaNetX MNXR105578
